# Peptidase T (gene PEPT, UniProt C0MGM6, HMDBP14580); also called Aminotripeptidase, Tripeptide aminopeptidase, Tripeptidase

Organism: Streptococcus equi subsp. zooepidemicus H70
EC: 3.4.11.4
Specific function: Cleaves the N-terminal amino acid of tripeptides.
Domains: Peptidase_M20 (PF01546), M20_dimer (PF07687)

## Associated metabolites
Tripeptide

## Gene Ontology
Biological process: peptide catabolic process
Cellular component: cytoplasm
Molecular function: zinc ion binding; tripeptide aminopeptidase activity; metallopeptidase activity

## References
PMID 19325880